A KEGG ortholog group

[Pathways]
Thermogenesis (map04714)

[Diseases]
Cytochrome c oxidase (COX) deficiency (H01368)

[Functional classification]
KEGG Orthology (KO) > Brite Hierarchies > Protein families: genetic information processing > Mitochondrial biogenesis
Mitochondrial biogenesis > Mitochondrial quality control factors > Mitochondrial respiratory chain complex assembly factors > Complex-IV assembly factors

The ortholog described above: cytochrome c oxidase assembly factor 3, animal type
KEGG ortholog K18175
Symbol: CCDC56, COA3

[Genes in model organisms]
Homo sapiens (human): COA3
Mus musculus (house mouse): Coa3
Drosophila melanogaster (fruit fly): Ccdc56
Rattus norvegicus (rat): Coa3
Danio rerio (zebrafish): coa3a, coa3b

[References]
Mick DU et al. MITRAC links mitochondrial protein translocation to respiratory-chain assembly and translational regulation. Cell 151:1528-41 (2012) doi:10.1016/j.cell.2012.11.053
